Drug: Magnesium aluminometasilicate, methylmethionine sulfonium chloride, magnesium carbonate and precipitated calcium carbonate
KEGG drug D08704
Also called: Cabagin-U (TN)

Properties:
Component: Magnesium aluminometasilicate, Methylmethionine sulfonium chloride, Magnesium carbonate, Precipitated calcium carbonate

Efficacy:
Anti-ulcerative

Classification:
Therapeutic category of drugs in Japan > 2  Agents affecting individual organs > 23  Digestive organ agents > 232  Peptic ulcer agents > 2329  Others

Comment:
Therapeutic category: 2329

Cross-references:
PubChem: 96025387
